DBR1: innate immunity interactions
Curated in InnateDB. Organism: Homo sapiens.

DBR1 interacts with CREB1 (physical association; DBR1 dna). chromatin immunoprecipitation array, lymphocyte, chronic myeloid leukemia cell line, PMID 18160048
LYL1 interacts with DBR1 (physical association; DBR1 dna). chromatin immunoprecipitation array, lymphocyte, chronic myeloid leukemia cell line, PMID 18160048